Potential molecular mechanism of Beclin1-PI3K/AKT axis in reinfection of S
Inhibition of the PI3K/AKT Signaling Pathway or Overexpression of Beclin1 Blocks Reinfection of Streptococcus pneumoniae After Infection of Influenza A Virus in Severe Community-Acquired Pneumonia. Zhaohui Yang, et al. Inflammation. 2019;42(5):1741-1753. PMC7088346, F5

The potential molecular mechanism of Beclin1-PI3K/AKT axis in reinfection of S. pneumoniae after influenza A virus. In pneumonia, influenza A virus infection can promote the reinfection of S. pneumoniae by promoting the activation of PI3K/AKT signaling pathway and downregulation of Beclin1 in bronchoalveolar lavage fluid.

Text mining of the figure suggests these Homo sapiens genes: PIK3CA, PIK3CG, PIK3R3, PIK3R4, PIK3CB, PIK3CD, PIK3R5, PIK3R6, AKT2, AKT3, AKT1, MTOR
